MNXR117195: tRNA (cytosine34-C5)-methyltransferase

Reaction: a 5 methylcytosine34 in tRNA precursor (MNXM10329) + S-adenosyl-L-homocysteine (MNXM1102167) + H(+) (MNXM1) = a cytosine34 in tRNA precursor (MNXM11254) + S-adenosyl-L-methionine (MNXM1363767)
Mass and charge balanced.
EC numbers: 2.1.1.202 (multisite-specific tRNA:(cytosine-C(5))-methyltransferase); 2.1.1.203 (tRNA (cytosine(34)-C(5))-methyltransferase)

The same reaction in each source database:
- MetaCyc RXN-11856: S-adenosyl-L-methionine + a cytosine34 in tRNA precursor => S-adenosyl-L-homocysteine + a 5 methylcytosine34 in tRNA precursor + H+
- ModelSEED rxn22194 (tRNA (cytosine34-C5)-methyltransferase; RXN-11854.c; S-adenosyl-L-methionine:tRNA (cytosine34-C5)-methyltransferase; hTrm4 (gene name); hTrm4 Mtase; hTrm4 methyltransferase; tRNA:m5C-methyltransferase (ambiguous)): S-Adenosyl-L-methionine + Cytosine-34-tRNA-Precursors = S-Adenosyl-homocysteine + H+ + 5-METHYLCYTOSINE-34-TRNA-PRECURSORS
